Proline
Canis lupus familiaris, Comparative Toxicogenomics Database, MeSH D011392

Effects on cell and tissue processes:
- [[Polychlorinated Biphenyls co-treated with Phenobarbital] affects proline biosynthetic process] which results in decreased abundance of Proline, in Brain (PMID 31195005)
